Reaction: D-galactose + GM2 = GM1 + H2O
Not balanced or not checked.
Compounds:
- D-galactose (MNXM1108176; chebi:4139), C6H12O6, charge 0, SMILES OC[C@H]1OC(O)[C@H](O)[C@@H](O)[C@H]1O
- GM2 (MNXM727115; seedM:cpd02996), C50H85N3O26*, charge -1, SMILES [*]C(=O)N[C@@H](CO[C@@H]1O[C@H](CO)[C@@H](O[C@@H]2O[C@H](CO)[C@H](O[C@@H]3O[C@H](CO)[C@H](O)[C@H](O)[C@H]3NC(C)=O)[C@H](O[C@]3(C(=O)[O-])C[C@H](O)[C@@H](NC(C)=O)[C@H]([C@H](O)[C@H](O)CO)O3)[C@H]2O)[C@H](O)[C@H]1O)[C@H](O)/C=C/CCCCCCCCCCCCC
- GM1 (MNXM727104; seedM:cpd12640), C56H95N3O31*, charge -1, SMILES [*]C(=O)N[C@@H](CO[C@@H]1O[C@H](CO)[C@@H](O[C@@H]2O[C@H](CO)[C@H](O[C@@H]3O[C@H](CO)[C@H](O)[C@H](O[C@@H]4O[C@H](CO)[C@H](O)[C@H](O)[C@H]4O)[C@H]3NC(C)=O)[C@H](O[C@]3(C(=O)[O-])C[C@H](O)[C@@H](NC(C)=O)[C@H]([C@H](O)[C@H](O)CO)O3)[C@H]2O)[C@H](O)[C@H]1O)[C@H](O)/C=C/CCCCCCCCCCCCC
- H2O (WATER; mnx:WATER), H2O, charge 0, SMILES [H]O[H]

The same reaction in each source database:
- ModelSEED: H2O + GM1 = Galactose + GM2

Names: D-Galactosyl-N-acetyl-D-galactosaminyl-(N-acetylneuraminyl)-D- galactosyl-D-glucosylceramide galactohydrolase; R04633; beta-galactosidase
EC numbers: 3.2.1.23 (beta-galactosidase)
Source identifiers: ModelSEED rxn11612
MetaNetX MNXR148855
